Tgm4 (MGI:MGI:3027002)
GO-CAM causal activity model. Organism: Mus musculus.

Annotated activities:
- Tgm4 acts causally upstream of or within mating plug formation [PMID 23341775]